Pathway figure: WTP53 and mutation of MuTP53 on tumour metabolism regulation
Paper: Regulative Roles of Metabolic Plasticity Caused by Mitochondrial Oxidative Phosphorylation and Glycolysis on the Initiation and Progression of Tumorigenesis. Nan Niu, et al. Int J Mol Sci. 2023 Apr;24(8). PMC10139088, F4
Candidate Homo sapiens genes, from OCR of the figure and alias matching: SLC2A3, SLC2A1, SLC2A4, HK2, KCNA5, KIF2A, KLK2, HOOK2, PFKM, VCAN, PAEP, PREP, PTPN22, BBC3, PKM, PKLR, PRKAA1, PRKAA2, PRKAB1, PRKAB2, PRKAG1, PRKAG2, PRKAG3, AIFM1, SCO2

Caption: Effects of WTP53 and mutation of MuTP53 on tumour metabolism regulation. P53 can affect the metabolic plasticity process in multiple ways, thus affecting cancer pathogenesis and development. For the positive response to mitochondrial metabolism, WTP53 can promote the transcriptional level of GLS2 to catalyse the conversion of glutamine to glutamate, which is the source material of the TCA cycle. In addition, WTP53 can maintain the expression of apoptosis-induced factor (AIF), while SCO2, AIF, and SCO2 are required for mitochondrial cytochrome c oxidase assembly and maintain the electron transport chain. In contrast, for the negative response to glycolysis, WTP53 can directly regulate the first step of glycolysis by downregulating the transcriptional level of GLUT1/4 or suppressing NF-κB that can activate GLUT3. Moreover, the TIGAR can be encoded by WTP53 before hydrolysing and reducing the expression level of PFK1, which is the rate-limiting enzyme of glycolysis. However, in liver cancer cells, WTP53 can disrupt the binding of MPC to pyruvate by inducing PUMA and inhibit the uptake of pyruvate from mitochondria, thus restraining OXPHOS. These data indicate that P53 may promote tumour progression but prevent cell carcinogenesis. In contrast with WTP53, MuTP53 may have opposite effects on tumour metabolism regulation. For glycolysis, MuTP53 can promote multiple glycolytic enzymes expression through different molecular pathways, such as HK-2, PFK-1, phosphoglucomutase (PGM), and PKM2. In contrast, for the mitochondrial metabolism, MuTP53 can inhibit the activity of α-KGDC and COXIV, then reduce the level of OXPHOS. In short, WTP53 or MuTP53 will have a complete effect on the type of energy metabolism.
